MNXR158616: 3-Hydroxyacyl Coenzyme A Dehydrogenase

Reaction: NADH (MNXM10) + 3-oxodocosanoyl-CoA (MNXM1103369) + H(+) (MNXM1) = 3-hydroxydocosanoyl-CoA (MNXM1363770) + NAD(+) (MNXM8)
Mass and charge balanced.
Compounds:
- NADH (MNXM10; chebi:57945), C21H27N7O14P2, charge -2, SMILES NC(=O)C1=CN([C@@H]2O[C@H](COP(=O)([O-])OP(=O)([O-])OC[C@H]3O[C@@H](N4C=NC5=C4N=CN=C5N)[C@H](O)[C@@H]3O)[C@@H](O)[C@H]2O)C=CC1
- 3-oxodocosanoyl-CoA (MNXM1103369; chebi:71451), C43H72N7O18P3S, charge -4, SMILES CCCCCCCCCCCCCCCCCCCC(=O)CC(=O)SCCNC(=O)CCNC(=O)[C@H](O)C(C)(C)COP(=O)([O-])OP(=O)([O-])OC[C@H]1O[C@@H](N2C=NC3=C2N=CN=C3N)[C@H](O)[C@@H]1OP(=O)([O-])[O-]
- H(+) (MNXM1; mnx:PROTON), H, charge 1, SMILES [H+]
- 3-hydroxydocosanoyl-CoA (MNXM1363770; chebi:71456), C43H74N7O18P3S, charge -4, SMILES CCCCCCCCCCCCCCCCCCCC(O)CC(=O)SCCNC(=O)CCNC(=O)[C@H](O)C(C)(C)COP(=O)([O-])OP(=O)([O-])OC[C@H]1O[C@@H](N2C=NC3=C2N=CN=C3N)[C@H](O)[C@@H]1OP(=O)([O-])[O-]
- NAD(+) (MNXM8; chebi:57540), C21H26N7O14P2, charge -1, SMILES NC(=O)C1=CC=C[N+]([C@@H]2O[C@H](COP(=O)([O-])OP(=O)([O-])OC[C@H]3O[C@@H](N4C=NC5=C4N=CN=C5N)[C@H](O)[C@@H]3O)[C@@H](O)[C@H]2O)=C1

The same reaction in each source database:
- BiGG HMR_3068 (3-Hydroxyacyl Coenzyme A Dehydrogenase): H+ + Nicotinamide adenine dinucleotide - reduced + 3-oxodocosanoyl-CoA(4-) = Nicotinamide adenine dinucleotide + 3-hydroxydocosanoyl-CoA (4-)
- BiGG HMR_3109 (3-Hydroxyacyl Coenzyme A Dehydrogenase): H+ + Nicotinamide adenine dinucleotide - reduced + 3-oxodocosanoyl-CoA(4-) = Nicotinamide adenine dinucleotide + 3-hydroxydocosanoyl-CoA (4-)
- VMH HMR_3068: Nicotinamide adenine dinucleotide + 3-hydroxydocosanoyl-CoA => h + Nicotinamide adenine dinucleotide - reduced + 3-oxodocosanoyl-CoA
- VMH HMR_3109: Nicotinamide adenine dinucleotide + 3-hydroxydocosanoyl-CoA => h + Nicotinamide adenine dinucleotide - reduced + 3-oxodocosanoyl-CoA
